Organism: Thermoanaerobacter sp. (strain X514)

Sub-pathway: D-fructose 6-phosphate from N-acetylneuraminate
Step 5 of 5: Glucosamine-6-phosphate deaminase, gene nagB (Teth514_1433), UniProt B0K0J7, EC 3.5.99.6
  alpha-D-glucosamine 6-phosphate + H2O = beta-D-fructose 6-phosphate + NH4(+) [RHEA:12172]
  Evidence for the pathway: by sequence model

Pathway: N-acetylneuraminate degradation (amino-sugar metabolism) in Thermoanaerobacter sp. (strain X514).
